Parsonsine
KEGG compound C10357

Properties:
Formula: C22H33NO8
Exact mass: 439.2206
Mol weight: 439.50

Classification:
Phytochemical compounds > Alkaloids > Alkaloids derived from ornithine > Pyrrolizidine alkaloids

Cross-references:
CAS: 72213-98-0
PubChem: 12543
KNApSAcK: C00002104
NIKKAJI: J405.563B
